2-methylpropane-1,2-diol:NAD+ 1-oxidoreductase
KEGG reaction R11338

Equation
2-Methylpropane-1,2-diol + NAD+ <=> 2-Hydroxy-2-methylpropanal + NADH + H+

Compounds
  NAD+ (C00003, C21H28N7O14P2)
  NADH (C00004, C21H29N7O14P2)
  H+ (C00080, H)
  2-Methylpropane-1,2-diol (C21290, C4H10O2)
  2-Hydroxy-2-methylpropanal (C21291, C4H8O2)

Enzymes
  2-methyl-1,2-propanediol dehydrogenase (EC 1.1.1.400)

Cross-references
  RHEA:
  23555
